(+/-)-trans-acenaphthene-1,2-diol:NADP+ oxidoreductase
KEGG reaction R04059

[Equation]
(+/-)-trans-Acenaphthene-1,2-diol + 2 NADP+ <=> Acenaphthenequinone + 2 NADPH + 2 H+

[Compounds]
NADPH (C00005, C21H30N7O17P3)
NADP+ (C00006, C21H29N7O17P3)
H+ (C00080, H)
Acenaphthenequinone (C02807, C12H6O2)
(+/-)-trans-Acenaphthene-1,2-diol (C04167, C12H10O2)

[Substrate-product pairs]
NADPH / NADP+ (RC00001)
Acenaphthenequinone / (+/-)-trans-Acenaphthene-1,2-diol (RC01061)

[Enzymes]
trans-acenaphthene-1,2-diol dehydrogenase (EC 1.10.1.1)

[Cross-references]
RHEA: 22187
